The gSkM transcriptome for the comparison of HFD-ED and HFD-corn oil fed mice
Eicosapentaenoic and Docosahexaenoic Acid-Enriched High Fat Diet Delays Skeletal Muscle Degradation in Mice. Nikul K. Soni, et al. Nutrients. 2016 Sep;8(9):543. PMC5037530, F1

Pathway analysis of the gSkM transcriptome for the comparison of HFD-ED and HFD-corn oil fed mice. The illustration is based on the Kegg pathway database (http://www.genome.jp/kegg/pathway.html). (a) Fatty acid β-oxidation: Genes highlighted in red are upregulated in gSkM of mice fed HFD-ED compared with HFD-corn oil; (b) Electron transport chain: Genes highlighted in red are upregulated in gSkM of mice fed HFD-ED compared with HFD-corn oil; (c) Krebs Cycle: Genes highlighted in red are upregulated in gSkM of mice fed HFD-ED compared with HFD-corn oil; (d) Relative Acc protein levels in HFD-ED (white bars) fed mice was lower than HFD-corn oil (black bars) and there was no difference in the phosphorylation of Acc (p-Acc) protein after 8-weeks diet intervention. * Different at p < 0.05.

Possible Homo sapiens genes, matched automatically to the figure's text: ACY1, CPT1A, CPT2, ACADVL, ACADM, ACADL, ACAA2, NDUFB3, PPA2, COX7B, NDUFB5, SDHB, SDHC, NDUFS6, NDUFB7, NDUFB10, DLAT, PDHA1, IDH3G, IDH1, OGDH, SUCLA2
